Relations of Homo sapiens RPL5 in Comparative Toxicogenomics Database, through Pathway Commons
Gene-to-gene relations here were derived automatically, often by joining two papers through a shared chemical. They need not mean that one gene acts on the other.

RPL5 has its expression controlled by FGF2 [PMID 37664457].
RPL5 has its state changed by AQP7 [PMID 11972053, 32406909]; AQP9 [PMID 11972053, 19341753, 32406909]; AS3MT [PMID 28537708, 32406909]; CTSL [PMID 23968587, 32406909]; GSTO1 [PMID 16930657, 32406909]; OGA; PNP [PMID 12928150, 19248796, 32406909]; SLCO1B1 [PMID 16479312, 32406909].
RPL5 is affected by (-)-epigallocatechin 3-gallate [PMID 22079256]; 2,2',4,4'-Tetrabromodiphenyl ether [PMID 31675489]; 2,3,7,8-tetrachlorodibenzodioxine [PMID 15644576, 19465110, 19692669, 19933214, 33387578]; 3',5'-cyclic UMP; 3,3',4,4',5-pentachlorobiphenyl [PMID 19692669]; 4,4'-sulfonyldiphenol [PMID 34186270]; Bisphenol B [PMID 34186270]; Delta(9)-tetrahydrocannabinol [PMID 29691375]; N(alpha)-methyl-L-tryptophan [PMID 31054353]; Resveratrol [PMID 23557933]; Vincristine [PMID 23649840]; Zinc deficiency [PMID 22171008]; aflatoxin B1 [PMID 27153756]; all-trans-retinoic acid [PMID 33167477]; arsenite(3-) [PMID 32406909]; beauvericin [PMID 32407736]; benzene-1,2,4-triol [PMID 17572062]; bisphenol A [PMID 29275510, 31675489, 34186270, 37567409]; bisphenol F [PMID 34186270]; cadmium atom [PMID 35301059, 37325564]; caffeine [PMID 35688186]; chloropicrin [PMID 26352163]; clozapine [PMID 34122009]; copper(II) sulfate [PMID 19549813]; cyclosporin A [PMID 20106945].
RPL5 is affected by dicrotophos [PMID 28302478]; disodium selenite [PMID 18175754]; enniatin [PMID 32407736]; enzyme inhibitor [PMID 23301498]; ethyl methanesulfonate [PMID 23649840]; formaldehyde [PMID 20655997]; gallic acid [PMID 34408198]; hydrogen peroxide [PMID 21179406]; ivermectin [PMID 32959892]; lead(0) [PMID 28903495]; methyl methanesulfonate [PMID 23649840]; potassium chromate [PMID 22079256]; ribonucleotide; sodium arsenite [PMID 30528433]; temozolomide [PMID 31758290]; tert-butyl hydroperoxide [PMID 15336504]; trichostatin A [PMID 24935251]; valproic acid [PMID 23527032, 29154799].
RPL5 is in a complex with G3BP1.